Pathway figure: 3-Methyladenine but not antioxidants to overcome BACH2-mediated bortezomib resistance in mantle cell lymphoma
Paper: 3-Methyladenine but not antioxidants to overcome BACH2-mediated bortezomib resistance in mantle cell lymphoma. Min Feng, et al. Cancer Cell Int. 2021;21:279. PMC8157467, F7
Automatic matches of the figure's words to Homo sapiens gene names (unchecked): BACH2, HMOX1, BACH1

Caption: The interconnected molecular events in resistant MCL cells upon BTZ treatment. a In BTZ-resistant MCL cells, BTZ-induced ROS enhances PI3K-AKT signaling and cytoprotective autophagy. Activation of PI3K-AKT pathway blocks nuclear translocation of BACH2, thus removing the transcriptional repression of BACH2 on HMOX1. Increased HO-1 further maintains ROS in a relative lower tumor-promoting level and induces autophagy formation, leading to cell survival. b 3-MA increases BTZ-induced cytotoxicity via dual inhibition of PI3K-AKT pathway and autophagy formation. Particular attention should be paid to the antioxidants supplements which aggravate BTZ resistance by stabilizing BACH1
